Reaction: Dag hs 16 0 20 4 + ATP = Pa hs 16 0 20 4 + ADP
Not balanced or not checked.
Compounds:
- Dag hs 16 0 20 4 (MNXM146134; biggM:dag_hs_16_0_20_4)
- ATP (MNXM3; chebi:30616), C10H12N5O13P3, charge -4, SMILES NC1=NC=NC2=C1N=CN2[C@@H]1O[C@H](COP(=O)([O-])OP(=O)([O-])OP(=O)([O-])[O-])[C@@H](O)[C@H]1O
- Pa hs 16 0 20 4 (MNXM147251; biggM:pa_hs_16_0_20_4)
- ADP (MNXM40333; chebi:456216), C10H12N5O10P2, charge -3, SMILES NC1=NC=NC2=C1N=CN2[C@@H]1O[C@H](COP(=O)([O-])OP(=O)([O-])[O-])[C@@H](O)[C@H]1O

The same reaction in each source database:
- BiGG: ATP C10H12N5O13P3 + Dag hs 16 0 20 4[c] = ADP C10H12N5O10P2 + H+ + Pa hs 16 0 20 4[c]

Names: DAGK hs 16 0 20 4

Source identifiers: BiGG DAGK_hs_16_0_20_4
MetaNetX MNXR97118
